RafR regulon
Bifidobacterium animalis subsp. lactis AD011, RegPrecise 3

Biological process: Raffinose utilization
Regulator family: ROK
Regulator locus tag: BLA_1523
Regulog: RafR - Bifidobacteriaceae
Regulator type: Transcription factor
Regulation mode: activator
Size: 4 genes in 2 operons
Method: comparative genomics reconstruction; positions are relative to the first gene's start codon

Regulated operons:
- rafB-rafC-rafD. Site: TAGTTTCCATGAGTATATAAATA at -158 (score 4.1). Genes: rafB (BLA_1522): Raffinose ABC transporter, substrate-binding protein; rafC (BLA_1521): Raffinose ABC transporter, permease protein 1; rafD (BLA_1520): Raffinose ABC transporter, permease protein 2.
- rafR. Site: TATTTATATACTCATGGAAACTA at -13 (score 4.1). Genes: rafR (BLA_1523): Raffinose utilization transcriptional regulator, ROK family.
